Reaction: (3S)-3-Hydroxycyclocitral <=> Picrocrocin
KEGG reaction R12136

Equation
(3S)-3-Hydroxycyclocitral <=> Picrocrocin

Compounds
* Picrocrocin (C17055, C16H26O7)
* (3S)-3-Hydroxycyclocitral (C19731, C10H16O2)

Pathways
* Biosynthesis of various plant secondary metabolites (map00999)

Comment
* unclear reaction

References
* Frusciante S et al. Novel carotenoid cleavage dioxygenase catalyzes the first dedicated step in saffron crocin biosynthesis. Proc Natl Acad Sci U S A 111:12246-51 (2014) PMID:25097262
